Caption: Colorectal cancer: In the bacterial treatment of colorectal cancer, the whole bacterial cell and its metabolites can be used, including probiotics associated with the bacteria, peptides such as bacteriocins, or bacterial toxins. The anti-cancer mechanism of this type of treatment includes: 1) Creating pores in the cell membrane, 2) induction of apoptosis, 3) TNF-α production, 4) inhibition of metastasis. Sometimes molecular sites lead to apoptosis of cancer cells through intrinsic or extrinsic pathways. C. perfringens enterotoxin (bacterial toxin) CPE can directly interact with claudin-3 and claudin-4, which are overexpressed in colorectal cancer cell membranes. Another mechanism of the anticancer effect of bacterial toxins is cytotoxicity through the intrinsic pathway of apoptosis. Bacteriocins create membranous adhesions when attached to the membrane and a specific type of cell surface that induces cell lysis and cell death
Paper: Therapeutic bacteria and viruses to combat cancer: double-edged sword in cancer therapy: new insights for future. Aref Yarahmadi, et al. Cell Commun Signal. 2024;22:239. PMC11040964, F2
Pathway figure: Therapeutic bacteria and viruses to combat cancer: double-edged sword in cancer therapy: new insights for future
